Pathway: molybdopterin biosynthesis
Organism: Halalkalibacterium halodurans (strain ATCC BAA-125 / DSM 18197 / FERM 7344 / JCM 9153 / C-125) (Bacillus halodurans)

Class: Cofactor biosynthesis

Member: GTP 3',8-cyclase, gene moaA (BH2526), UniProt Q9K9W9, EC 4.1.99.22
  GTP + AH2 + S-adenosyl-L-methionine = (8S)-3',8-cyclo-7,8-dihydroguanosine 5'-triphosphate + 5'-deoxyadenosine + L-methionine + A + H(+) [RHEA:49576]
  Cofactors: [4Fe-4S] cluster
  Function: Catalyzes the cyclization of GTP to (8S)-3',8-cyclo-7,8-dihydroguanosine 5'-triphosphate.
  Evidence for the pathway: by sequence model
Member: Molybdenum cofactor biosynthesis protein B, gene moaB (BH3022), UniProt Q9K8I4
  Function: May be involved in the biosynthesis of molybdopterin.
Member: Cyclic pyranopterin monophosphate synthase, gene moaC (BH3023), UniProt Q9K8I3, EC 4.6.1.17
  (8S)-3',8-cyclo-7,8-dihydroguanosine 5'-triphosphate = cyclic pyranopterin phosphate + diphosphate [RHEA:49580]
  Evidence for the pathway: by sequence model
Member: Molybdopterin synthase catalytic subunit, gene moaE (BH3019), UniProt Q9K8I7, EC 2.8.1.12
  2 [molybdopterin-synthase sulfur-carrier protein]-C-terminal-Gly-aminoethanethioate + cyclic pyranopterin phosphate + H2O = molybdopterin + 2 [molybdopterin-synthase sulfur-carrier protein]-C-terminal Gly-Gly + 2 H(+) [RHEA:26333]
